MNXR193013: chlorophyllide a oxygenase

Reaction: chlorophyllide b2 + 2 NADP(+) + 3 H2O = 2 H(+) + chlorophyllide a2 + 2 O2 + 2 NADPH
Mass and charge balanced.
Compounds:
- chlorophyllide b2 (MNXM1136031; metacycM:CPD-22992), C35H28MgN4O6, charge -2, SMILES C=CC1=C(C=O)C2=CC3=C(C=C)C(C)=C4C=C5[C@@H](C)[C@H](CCC(=O)[O-])C6=N5~[Mg]5(N43)N3C(=CC1=N2~5)C(C)=C1C(=O)[C-](C(=O)OC)C6=C13
- NADP(+) (MNXM5; chebi:58349), C21H25N7O17P3, charge -3, SMILES NC(=O)C1=CC=C[N+]([C@@H]2O[C@H](COP(=O)([O-])OP(=O)([O-])OC[C@H]3O[C@@H](N4C=NC5=C4N=CN=C5N)[C@H](OP(=O)([O-])[O-])[C@@H]3O)[C@@H](O)[C@H]2O)=C1
- H2O (WATER; mnx:WATER), H2O, charge 0, SMILES [H]O[H]
- H(+) (MNXM1; mnx:PROTON), H, charge 1, SMILES [H+]
- chlorophyllide a2 (MNXM726241; metacycM:DIVINYLCHLOROPHYLLIDE-A), C35H30MgN4O5, charge -2, SMILES C=CC1=C(C)C2=CC3=C(C=C)C(C)=C4C=C5[C@@H](C)[C@H](CCC(=O)[O-])C6=N5~[Mg]5(N43)N3C(=CC1=N2~5)C(C)=C1C(=O)[C-](C(=O)OC)C6=C13
- O2 (MNXM735438; chebi:15379), O2, charge 0, SMILES O=O
- NADPH (MNXM738702; chebi:57783), C21H26N7O17P3, charge -4, SMILES NC(=O)C1=CN([C@@H]2O[C@H](COP(=O)([O-])OP(=O)([O-])OC[C@H]3O[C@@H](N4C=NC5=C4N=CN=C5N)[C@H](OP(=O)([O-])[O-])[C@@H]3O)[C@@H](O)[C@H]2O)C=CC1
EC numbers: 1.14.13.122 (chlorophyllide a oxygenase)

The same reaction in each source database:
- MetaCyc RXN-21287: chlorophyllide a2 + 2 dioxygen + 2 NADPH + 2 H+ => chlorophyllide b2 + 3 H2O + 2 NADP+
